# PRKCZ-SQSTM-TRAF6 complex

Organism: Homo sapiens
Source: CORUM
Cell line: HepG2 cells; HEK293 cells
Purification: coimmunoprecipitation
Reference: PMID 15870274

Results provide evidence indicating that Ajuba is a new cytosolic component of the IL-1 signaling pathway modulating IL-1-induced NFkappaB activation by influencing the assembly and activity of the PRKCZ-SQSTM-TRAF6 signaling complex.

Subunits (3):
- PRKCZ (protein kinase C zeta): Protein kinase C zeta type
- SQSTM1 (sequestosome 1): Sequestosome-1
- TRAF6 (TNF receptor associated factor 6): TNF receptor-associated factor 6

Synonyms: aPKC-p62-TRAF6 complex
Functions: regulation of non-canonical NF-kappaB signal transduction
